Reaction: Hyaluronate <-> n 3-(4-Deoxy-beta-D-gluc-4-enuronosyl)-N-acetyl-D-glucosamine (SABIO-RK)
KEGG Reaction: R02465

Also curated for: Streptococcus pneumoniae EC 4.2.2.1 hyaluronate lyase (PMID 12446724); Streptococcus pyogenes EC 4.2.2.1 hyaluronate lyase (PMID 9365); Streptococcus pyogenes phage EC 4.2.2.1 hyaluronate lyase (PMID 16415347).